Pathway figure: Wnt Signaling and Colorectal Cancer
Paper: Wnt Signaling and Colorectal Cancer. Emma M. Schatoff, et al. Curr Colorectal Cancer Rep. 2017 Apr;13(2):101-110. PMC5391049, Figure 1
Possible Homo sapiens genes, matched automatically to the figure's text: PORCN, WLS, RNF43, LGR4, LGR5, LGR6, TNKS2, CTNNB1, APC, GSK3B, AXIN2, MYC

Caption: WNT ligand is palmitoylated by Porcupine (PORCN) in the endoplasmic reticulum, and transported to the plasma membrane via Wntless (WLS). Once secreted and binds receptors FZD and LRP5/6 and this interaction recruits AXIN to the cell membrane and destabilizes the destruction complex, composed of APC, AXIN1, CK1, and GSK3β. Reduced β-catenin phosphorylation by GSK3β and CK1 decreases protein turnover, enabling it to translocate into the nucleus, where it can associate with co-activators and promote the transcription of a plethora of target genes, including MYC, CCND1, FZD, AXIN2. The secreted ligand, RSPO, forms complex with LGR4/5/6 and RNF43, preventing RNF43-dependent degradation of FZD receptors, and potentiating WNT signaling. In the absence of WNT or RSPO ligand, the destruction complex efficiently phosphorylates β-catenin, tagging it for subsequent degradation by the proteasome. Red boxes indicate various nodes of existing small molecule inhibitors designed for WNT-targeted therapies.
